Wnt/Beta-catenin pathway in the pathogenesis of obesity
Focus on Glucagon-like Peptide-1 Target: Drugs Approved or Designed to Treat Obesity. Jiahua Zhang, et al. Int J Mol Sci. 2025 Feb;26(4). PMC11855704, F3

The Wnt/β-catenin pathway in the pathogenesis of obesity. Photo Note: The Wnt/β-catenin pathway is a normative pathway in Wnt signaling, and the activation/inhibition of the Wnt signaling pathway leads to different roles in the pathogenesis of obesity [26], which is determined by specific action pathways. The Wnt/β-catenin pathway is thought to inhibit adipogenesis and the development of obesity. Wnt/β-catenin can inhibit the expression of adipocyte-related genes (including PPARγ and fatty acid synthase) and inhibit adipogenesis [27]. But Wnt/β-catenin signaling plays a complex role in different fat pools, different diets, and different stages of fat production. The Wnt/β-catenin pathway also affects insulin action and systemic glucose homeostasis. Promoting this signaling helps regulate energy homeostasis. After activation of the Wnt protein, beta-catenin is released and enters the nucleus as a transcriptional co-activator of T-cell factor (TCF) to regulate the transcription of target genes. Note: ↑ indicates an increase in content, and ↓ indicates a decrease in content

Possible Homo sapiens genes, matched automatically to the figure's text: LRP5, STAT3, CTNNB1, CXXC5, NOTUM, OSBPL2, RYK, RHOA, UCP1, ADD1
